Organism: Acidithiobacillus ferrooxidans (strain ATCC 23270 / DSM 14882 / CIP 104768 / NCIMB 8455) (Ferrobacillus ferrooxidans (strain ATCC 23270))

Sub-pathway: L-histidine from 5-phospho-alpha-D-ribose 1-diphosphate
Step 1 of 9: ATP phosphoribosyltransferase, gene hisG (AFE_3040), UniProt B7JA13, EC 2.4.2.17
  1-(5-phospho-beta-D-ribosyl)-ATP + diphosphate = 5-phospho-alpha-D-ribose 1-diphosphate + ATP [RHEA:18473]
  Location: Cytoplasm
  Evidence for the pathway: by sequence model
Step 4 of 9: 1-(5-phosphoribosyl)-5-[(5-phosphoribosylamino)methylideneamino] imidazole-4-carboxamide isomerase, gene hisA (AFE_3045), UniProt B7JA18, EC 5.3.1.16
  1-(5-phospho-beta-D-ribosyl)-5-[(5-phospho-beta-D-ribosylamino)methylideneamino]imidazole-4-carboxamide = 5-[(5-phospho-1-deoxy-D-ribulos-1-ylimino)methylamino]-1-(5-phospho-beta-D-ribosyl)imidazole-4-carboxamide [RHEA:15469]
  Location: Cytoplasm
  Evidence for the pathway: by sequence model
Step 5 of 9: Imidazole glycerol phosphate synthase subunit HisF, gene hisF (AFE_3046), UniProt B7JA19, EC 4.3.2.10
  5-[(5-phospho-1-deoxy-D-ribulos-1-ylimino)methylamino]-1-(5-phospho-beta-D-ribosyl)imidazole-4-carboxamide + L-glutamine = D-erythro-1-(imidazol-4-yl)glycerol 3-phosphate + 5-amino-1-(5-phospho-beta-D-ribosyl)imidazole-4-carboxamide + L-glutamate + H(+) [RHEA:24793]
  Location: Cytoplasm
  Function: IGPS catalyzes the conversion of PRFAR and glutamine to IGP, AICAR and glutamate. The HisF subunit catalyzes the cyclization activity that produces IGP and AICAR from PRFAR using the ammonia provided by the HisH subunit.
  Evidence for the pathway: by sequence model
Step 6 of 9: Imidazoleglycerol-phosphate dehydratase, gene hisB (AFE_3043), UniProt B7JA16, EC 4.2.1.19
  D-erythro-1-(imidazol-4-yl)glycerol 3-phosphate = 3-(imidazol-4-yl)-2-oxopropyl phosphate + H2O [RHEA:11040]
  Location: Cytoplasm
  Evidence for the pathway: by sequence model

Pathway: L-histidine biosynthesis (amino-acid biosynthesis) in Acidithiobacillus ferrooxidans (strain ATCC 23270 / DSM 14882 / CIP 104768 / NCIMB 8455) (Ferrobacillus ferrooxidans (strain ATCC 23270)).
